PDE12: pathway-derived functional interactions
Reactome functional interaction network. Organism: Homo sapiens.

PDE12 inhibits (-) [inhibition] FLNA, RNASEL.
PDE12 is functionally linked, without direction, to [same reaction] ABCE1.